Curated chemical-gene interactions, Comparative Toxicogenomics Database
Organism: Mus musculus

Interactions in context:
- the compound inhibits the reaction [Hydrogen Peroxide results in decreased expression of BGLAP protein] (PMID 20981859)
- the compound inhibits the reaction [Hydrogen Peroxide results in increased expression of IL6 protein] (PMID 20981859)
- the compound inhibits the reaction [Hydrogen Peroxide results in increased expression of TNFSF11 protein] (PMID 20981859)

Effects on cell and tissue processes:
- the compound inhibits the reaction [Hydrogen Peroxide results in increased lipid oxidation], in Osteoblasts, Cell Line (PMID 20981859)
- the compound inhibits the reaction [[Hydrogen Peroxide results in increased lipid oxidation] which results in increased abundance of Malondialdehyde], in Osteoblasts, Cell Line (PMID 20981859)
- the compound inhibits the reaction [Hydrogen Peroxide results in increased negative regulation of alkaline phosphatase activity], in Osteoblasts, Cell Line (PMID 20981859)
- Fulvestrant inhibits the reaction [the compound inhibits the reaction [Hydrogen Peroxide results in increased negative regulation of alkaline phosphatase activity]], in Osteoblasts, Cell Line (PMID 20981859)
- the compound inhibits the reaction [Hydrogen Peroxide results in increased negative regulation of biomineral tissue development], in Osteoblasts, Cell Line (PMID 20981859)
- Fulvestrant inhibits the reaction [the compound inhibits the reaction [Hydrogen Peroxide results in increased negative regulation of biomineral tissue development]], in Osteoblasts, Cell Line (PMID 20981859)
- the compound inhibits the reaction [Hydrogen Peroxide results in increased negative regulation of cell population proliferation], in Osteoblasts, Cell Line (PMID 20981859)
- Fulvestrant inhibits the reaction [the compound inhibits the reaction [Hydrogen Peroxide results in increased negative regulation of cell population proliferation]], in Osteoblasts, Cell Line (PMID 20981859)
- the compound inhibits the reaction [Hydrogen Peroxide results in increased negative regulation of collagen biosynthetic process], in Osteoblasts, Cell Line (PMID 20981859)
- Fulvestrant inhibits the reaction [the compound inhibits the reaction [Hydrogen Peroxide results in increased negative regulation of collagen biosynthetic process]], in Osteoblasts, Cell Line (PMID 20981859)
- the compound inhibits the reaction [Hydrogen Peroxide results in increased negative regulation of osteoblast differentiation], in Osteoblasts, Cell Line (PMID 20981859)
- Fulvestrant inhibits the reaction [the compound inhibits the reaction [Hydrogen Peroxide results in increased negative regulation of osteoblast differentiation]], in Osteoblasts, Cell Line (PMID 20981859)
- the compound inhibits the reaction [Hydrogen Peroxide results in increased protein oxidation], in Osteoblasts, Cell Line (PMID 20981859)

Compound: chrysoeriol (MeSH C007054)
